Text mining of the figure suggests these Homo sapiens genes: GC, MAL, ACTR3

Caption: The main pathway of the evaluated factors for peritoneal metastasis in gastric cancer
Paper: Decreased exosome-delivered miR-486-5p is responsible for the peritoneal metastasis of gastric cancer cells by promoting EMT progress. Xian-Ming Lin, et al. World J Surg Oncol. 2021;19:312. PMC8539850, F6
Pathway figure: Decreased exosome-delivered miR-486-5p is responsible for the peritoneal metastasis of gastric cancer cells by promoting EMT progress
